Ortholog: Flavivirus non-structural protein 4A
KEGG ortholog K25330
Symbol: NS4A

Pathways
Viral replication (map03240)
Virion - Flavivirus and Alphavirus (map03264)
